MNXR129416: morphine 6-dehydrogenase

Reaction: Normorphine + NADP(+) = Normorphinone + NADPH
Not balanced or not checked.
EC numbers: 1.1.1.218 (morphine 6-dehydrogenase)

The same reaction in each source database:
- SABIO-RK 10073: NADP+ + Normorphine = H+ + NADPH + Normorphinone
